A KEGG ortholog group

Functional classification:
- KEGG Orthology (KO) > Brite Hierarchies > Protein families: signaling and cellular processes > Exosome
- KEGG Orthology (KO) > Brite Hierarchies > RNA family > Non-coding RNAs
- Exosome > Exosomal RNA > Exosomal RNA of ovarian cancer cells
- Non-coding RNAs > Small non-coding RNA > Micro RNA

Name of this ortholog: microRNA 649
KEGG ortholog K17164
Symbol: MIR649

Genes in model organisms:
- Homo sapiens (human): MIR649

References:
- Scheffer AR et al. Circulating microRNAs in serum: novel biomarkers for patients with bladder cancer? World J Urol 32:353-8 (2014) doi:10.1007/s00345-012-1010-2
- Zhang Y et al. MicroRNA-649 promotes HSV-1 replication by directly targeting MALT1. J Med Virol 89:1069-1079 (2017) doi:10.1002/jmv.24728
